Curated chemical-gene interactions, Comparative Toxicogenomics Database
Organism: Danio rerio

Interactions in context:
- the compound inhibits the reaction [[6-fluorotestosterone co-treated with Norgestrel] binds to and results in increased activity of AR protein] (PMID 33049310)
- the compound binds to and results in increased activity of ESR1 protein (PMID 33049310)
- the compound binds to and results in increased activity of ESR2A protein (PMID 33049310)
- the compound binds to and results in increased activity of ESR2B protein (PMID 33049310)
- the compound binds to and results in increased activity of THRB protein (PMID 33049310)

Compound: atraric acid (MeSH C480398)
